Caption: The two pathways via which binding of cardiotonic steroids to the Na+/K+-ATPase exerts genomic and non-genomic effects. In the classic ‘ionic’ pathway (left), inhibition of the pump function of the Na+/K+-ATPase by CTS results in an increase in cytosolic sodium concentration and a decrease in cytosolic potassium concentration. These changes induce an increase in cytosolic calcium level, which in turn activates a variety of pathways with genomic and non-genomic effects. The pump function of the caveolar Na+/K+-ATPase might be more sensitive to CTS than that of the noncaveolar Na+/K+-ATPase. The ‘signaling’ pathway (right) involves the association of Src with the Na+/K+-ATPase in a caveolar domain. Binding of CTS to the Na+/K+-ATPase activates Src, which in turn transactivates the EGFR and PLC, leading to a cascade that involves generation of ROS, activation of ERK through activation of MEK, activation of Akt (protein kinase B) via PI(3)K, stimulation of endocytosis and activation of PKC. These steps induce the genomic and non-genomic effects of CTS. Note that both the classic and signaling pathways allow intervention at the level of the binding of CTS to the Na+/K+-ATPase, by immunoneutralization or pharmacological antagonism; however, the signaling pathway presents several additional targets for interference, such as Src activation and transactivation of the EGFR, PLC activation, activation of MEK, generation of ROS and activation of PI(3)K. Modulation of the signaling pathway at the level of PKC, ERK and Akt might also be possible. Abbreviations: CTS, cardiotonic steroids; EGFR; epidermal growth factor receptor; ERK, extracellular regulated kinase; MEK, mitogen-activated protein kinase; Na+/K+-ATPase, sodium/potassium-transporting ATPase; PI(3)K, phosphoinositide-3 kinase; PKC, protein kinase C; PLC, phospholipase C; ROS, reactive oxygen species.
Paper: Endogenous digitalis. Alexei Y Bagrov, et al. Nat Clin Pract Nephrol. ;4(7):378-392. PMC2574729, Figure 2
Pathway figure: Two pathways via which binding of cardiotonic steroids to the Na+/K+-ATPase exerts genomic and non-genomic effects
